superpathway of L-methionine biosynthesis (transsulfuration)

Organisms with evidence: Pseudoalteromonas translucida TAC125, Rattus norvegicus, Sus scrofa, Panicum miliaceum, Methanocaldococcus jannaschii, Saccharomyces cerevisiae, Homo sapiens, Saccharolobus solfataricus, Escherichia coli str. K-12 substr. MG1655, Corynebacterium glutamicum ATCC 13032, Bacillus subtilis, Arabidopsis thaliana, Halomonas elongata DSM 2581, Vibrio cholerae, Helicobacter pylori 26695, Corynebacterium striatum, Solanum tuberosum, Catharanthus roseus, Methanothermobacter thermautotrophicus, Phaeobacter inhibens
Source: MetaCyc
The source copy stores no step order; order and directions below are inferred from shared metabolites.

Identifier: PWY-5347
Pathway class: L-methionine De Novo Biosynthesis
Sub-pathways: L-methionine biosynthesis I; L-homoserine biosynthesis; L-aspartate biosynthesis
Linked pathways: L-cysteine -> L-cysteine biosynthesis I
Expected taxonomic range: Bacteria
Key reactions: homoserine O-succinyltransferase; O-succinylhomoserine(thiol)-lyase

Steps:
1. oxaloacetate + L-glutamate <=> L-aspartate + 2-oxoglutarate (EC 2.6.1.1; ASPAMINOTRANS-RXN)
   enzyme: aspartate aminotransferase [Pseudoalteromonas haloplanktis], encoded by aspC (Q3IED5)
   enzyme: aspartate transaminase [Rattus norvegicus], encoded by Got1 (P13221)
   enzyme: aspartate aminotransferase [Sus scrofa], encoded by GOT1 (P00503); cofactors: pyridoxal 5'-phosphate; inhibited by glutarate, maleate, succinate, adipate; located in cytosol
   enzyme: aspartate transaminase [Panicum miliaceum], encoded by AAT3 (Q43305); located in mitochondrion
   enzyme: aspartate aminotransferase [Methanocaldococcus jannaschii], encoded by serC (MJ0959)
   enzyme: aspartate aminotransferase [Saccharomyces cerevisiae], encoded by AAT2 (YLR027C); cofactors: pyridoxal 5'-phosphate
   enzyme: aspartate aminotransferase [Homo sapiens], encoded by GOT1 (P17174); located in cytosol
   enzyme: aspartate aminotransferase [Sulfolobus solfataricus], encoded by aspB-2 (SSO0897); cofactors: pyridoxal 5'-phosphate; inhibited by sodium tetrahydridoborate
   enzyme: aspartate transaminase [Escherichia coli], encoded by aspC (b0928); cofactors: pyridoxal 5'-phosphate; inhibited by (S)-4-amino-4,5-dihydro-2-thiophenecarboxylate, maleate (competitive), 2-methylaspartate (allosteric); located in cytosol
   enzyme: aspartate aminotransferase, gene not recorded
2. L-aspartate + ATP => L-aspartyl-4-phosphate + ADP (EC 2.7.2.4; ASPARTATEKIN-RXN)
   enzyme: aspartokinase [Corynebacterium glutamicum], encoded by lysCβ (Cgl0251)
   enzyme: aspartate kinase I [Bacillus subtilis], encoded by dapG (BSU16760); inhibited by meso-diaminopimelate; located in cytosol
   enzyme: aspartate kinase [Escherichia coli], encoded by thrA (b0002); activated by L-homoserine; inhibited by L-threonine (competitive), L-lysine
   enzyme: aspartate kinase [Methanocaldococcus jannaschii], encoded by MJ0571; cofactors: Mg2+; inhibited by L-threonine (competitive)
   enzyme: aspartate kinase [Escherichia coli], encoded by lysC (b4024); inhibited by L-lysine (allosteric), S-(2-aminoethyl)-L-cysteine, L-leucine; located in cytosol
   enzyme: aspartate kinase [Escherichia coli], encoded by metL (b3940); located in cytosol
   enzyme: aspartate kinase [Arabidopsis thaliana], encoded by AK3 (At3g02020)
   enzyme: aspartate kinase II [Bacillus subtilis], encoded by lysCβ (BSU28470); activated by ammonium, K+; inhibited by L-lysine (noncompetitive)
   enzyme: aspartokinase [Halomonas elongata DSM 2581], encoded by lysC (E1V8H0)
   enzyme: aspartate kinase III [Bacillus subtilis], encoded by yclM (BSU03790); activated by L-threonine (allosteric); inhibited by L-lysine (noncompetitive)
3. L-aspartyl-4-phosphate + NADPH + H+ <=> L-aspartate 4-semialdehyde + phosphate + NADP+ (EC 1.2.1.11; ASPARTATE-SEMIALDEHYDE-DEHYDROGENASE-RXN)
   enzyme: aspartate-semialdehyde dehydrogenase [Methanocaldococcus jannaschii], encoded by asd (MJ0205)
   enzyme: aspartate semialdehyde dehydrogenase [Arabidopsis thaliana], encoded by AT1G14810 (Q8VYI4)
   enzyme: aspartate-β-semialdehyde dehydrogenase [Vibrio cholerae], encoded by asd (VC_2036)
   enzyme: aspartate-semialdehyde dehydrogenase [Halomonas elongata DSM 2581], encoded by asd (E1VB58); inhibited by formaldehyde
   enzyme: aspartate-semialdehyde dehydrogenase [Escherichia coli], encoded by asd (b3433); inhibited by glutathione, boric acid, 5,5'-dithio-bis-2-nitrobenzoate, ammonium, Na+, L-2-amino-4-oxo-5-chloropentanoate (competitive), K+, iodoacetate (noncompetitive), p-hydroxymercuribenzoate (noncompetitive), tris, N-ethylmaleimide (noncompetitive), L-cystine; located in cytosol
   enzyme: aspartate semialdehyde dehydrogenase [Bacillus subtilis], encoded by asd (BSU16750)
4. L-aspartate 4-semialdehyde + NAD(P)H + H+ => L-homoserine + NAD(P)+ (EC 1.1.1.3; HOMOSERDEHYDROG-RXN)
   enzyme: homoserine dehydrogenase [Escherichia coli], encoded by thrA (b0002); activated by L-threonine (allosteric), ATP, K+; inhibited by L-2-amino-4-oxo-5-chloropentanoate
   enzyme: homoserine dehydrogenase [Escherichia coli], encoded by metL (b3940); located in cytosol
5. L-homoserine + succinyl-CoA => O-succinyl-L-homoserine + coenzyme A (EC 2.3.1.46; HOMSUCTRAN-RXN)
   enzyme: homoserine O-succinyltransferase [Escherichia coli], encoded by metA (b4013); inhibited by iodoacetamide, S-adenosyl-L-methionine (allosteric), diethylpyrocarbonate, L-methionine (allosteric), α-methylmethionine; located in cytosol
6. O-succinyl-L-homoserine + L-cysteine <=> L-cystathionine + succinate + H+ (EC 2.5.1.48; O-SUCCHOMOSERLYASE-RXN)
   enzyme: cystathionine γ-synthase [Saccharomyces cerevisiae], encoded by STR2 (YJR130C)
   enzyme: O-succinylhomoserine(thiol)-lyase [Escherichia coli], encoded by metB (b3939); cofactors: pyridoxal 5'-phosphate; located in cytosol
   enzyme: cystathionine γ-lyase [Helicobacter pylori], encoded by metB (HP_0106)
7. L-cystathionine + H2O => L-homocysteine + pyruvate + ammonium (EC 4.4.1.13; CYSTATHIONINE-BETA-LYASE-RXN)
   enzyme: cystathionine β-lyase [Escherichia coli], encoded by malY (b1622); cofactors: pyridoxal 5'-phosphate; located in cytosol
   enzyme: L-cystathionine β-lyase [Corynebacterium striatum], encoded by metC (Q64HC5); cofactors: pyridoxal 5'-phosphate
   enzyme: cystathionine β-lyase [Saccharomyces cerevisiae], encoded by STR3 (YGL184C); cofactors: pyridoxal 5'-phosphate; located in peroxisomal membrane
   enzyme: cystathionine β-lyase [Escherichia coli], encoded by metC (b3008); cofactors: pyridoxal 5'-phosphate; inhibited by trifluoroalanine (irreversible), L-cysteine (competitive), (2S,3E)-2-amino-4-(2-aminoethoxy)but-3-enoate (competitive); located in cytosol
   enzyme: cystathionine β-lyase [Arabidopsis thaliana], encoded by CBL1 (At3g57050); cofactors: pyridoxal 5'-phosphate; inhibited by (2S,3E)-2-amino-4-(2-aminoethoxy)but-3-enoate
8. 5-methyltetrahydropteroyl tri-L-glutamate + L-homocysteine => tetrahydropteroyl tri-L-glutamate + L-methionine (EC 2.1.1.14; HOMOCYSMET-RXN)
   enzyme: 5-methyltetrahydropteroyltriglutamate:homocysteine S-methyltransferase, gene not recorded (protein methionine synthase)
   enzyme: methionine synthase [Arabidopsis thaliana], encoded by AtMS2 (At3g03780); located in cytosol
   enzyme: cobalamin-independent homocysteine transmethylase [Escherichia coli], encoded by metE (b3829); cofactors: Zn2+; inhibited by EDTA, 5-methyl-tetrahydropteroyl-α-glutamylglutamate, pteroyl-γ-glutamyl-γ-glutamylglutamate (competitive), tetrahydropteroyl-α-glutamylglutamate (competitive); located in cytosol
   enzyme: cobalamin-independent homocysteine transmethylase [Bacillus subtilis], encoded by metE (BSU13180)
   enzyme: cobalamin-independent methionine synthase [Corynebacterium glutamicum], encoded by metE (Cgl1139)
   enzyme: homocysteine methyltransferase [Saccharomyces cerevisiae], encoded by met6 (YER091C)
   enzyme: methionine synthase, gene not recorded; inhibited by phosphate, EDTA
   enzyme: methionine synthase, gene not recorded
   enzyme: cobalamin-independent homocysteine transmethylase [Solanum tuberosum], encoded by StMS1
   enzyme: cobalamin-independent homocysteine transmethylase [Arabidopsis thaliana], encoded by AtMS1; located in cytosol
   enzyme: cobalamin-independent homocysteine transmethylase [Catharanthus roseus], encoded by metE; located in cytosol
9. L-homocysteine + a 5-methyltetrahydrofolate => L-methionine + a tetrahydrofolate (EC 2.1.1.13; HOMOCYSMETB12-RXN)
   enzyme: methionine synthase [Escherichia coli], encoded by metH (b4019); cofactors: methylcob(III)alamin, Zn2+; inhibited by L-methionine, 5,6,7,8-tetrahydrofolate; located in cytosol
   enzyme: methionine synthase [Methanothermobacter thermautotrophicus], encoded by metE (MTBMA_c11710); cofactors: a methylcobamide
   enzyme: methionine synthase [Homo sapiens], encoded by MTR (Q99707); cofactors: methylcob(III)alamin
   enzyme: cob(I)alamin-dependent methionine synthase [Corynebacterium glutamicum], encoded by metH (Q8NQD1)
   enzyme: methionine synthase, gene not recorded; cofactors: methylcob(III)alamin
   enzyme: cobalamin-dependent methionine synthase [Rattus norvegicus], encoded by Mtr
   enzyme: cobalamin-dependent methionine synthase [Phaeobacter inhibens], encoded by PGA1_c13350 (I7EYQ6), PGA1_c13370 (I7EW88), PGA1_c16040 (I7E0U3)
   follows step 7

Genes (35): aspC, Got1, GOT1, AAT3, serC, AAT2, aspB-2, lysCβ, dapG, thrA, MJ0571, lysC, metL, AK3, yclM, asd, AT1G14810, metA, STR2, metB, malY, metC, STR3, CBL1, AtMS2, metE, met6, StMS1, AtMS1, metH, MTR, Mtr, PGA1_c13350, PGA1_c13370, PGA1_c16040
